# Escherichia NleB1 to crosstalk between extrinsic and intrinsic apoptotic pathways
KEGG network element N00936, Homo sapiens
Type: Pathogen

## Definition
NleB1 -| FADD

## Steps
(1) NleB1 (nleB) inhibits FADD.

## Perturbants
- K23657 (NleB1)  nleB; T3SS secreted effector NleB

## Genes
- FADD; Fas associated via death domain (GeneID 8772)

## Network maps
- Apoptosis (nt06524)

## Pathways
- Pathogenic Escherichia coli infection (hsa05130)

## Diseases
- Enterohemorrhagic Escherichia coli (EHEC) infection (H00277)
- Enteropathogenic Escherichia coli (EPEC) infection (H00278)

## References
- Li S et al. Pathogen blocks host death receptor signalling by arginine GlcNAcylation of death domains. Nature 501:242-6 (2013) doi:10.1038/nature12436
- Pearson JS et al. A type III effector antagonizes death receptor signalling during bacterial gut infection. Nature 501:247-51 (2013) doi:10.1038/nature12524
